# Glutaminergic neurons
Organism: Homo sapiens
Source: PanglaoDB, cell type

Members (10):
- GLS, GRIN1, GRIN2B, MEIS2, SLC17A6, SLC17A7, SLC17A8, SLC1A1, SLC1A2, SLC1A6